Pathway figure: Simplified version of colorectal-cancer biological pathway in KEGG database for genes with mutation data in COSMIC
Paper: Somatic Mutation Signatures of Cancer. Stephen R. Piccolo, et al. AMIA Annu Symp Proc. 2008;2008:202-206. PMC2655983, Figure 3
Possible Homo sapiens genes, matched automatically to the figure's text: APC, CTNNB1, ACF, PI3, KRAS, BRAF, SMAD4
